Association of Gut Microbiota with Inflammatory Bowel Disease and COVID-19 Severity: A Possible Outcome of the Altered Immune Response
Association of Gut Microbiota with Inflammatory Bowel Disease and COVID-19 Severity: A Possible Outcome of the Altered Immune Response. Anju Kaushal, et al. Curr Microbiol. 2022;79(6):184. PMC9068506, F3

Endosomal and cytosolic innate immune surveillance regulated by enteroviruses and bacteriophages. The viral DNA and RNA are signaled via TLRs or PRRs. The endosomal TLR signals are processed through MyD88 and TRIF. The cytosolic RIG-1 and MDA5 signals through MAVS to stimulate the expression of IFN I and IFN III, which attach through IFNAR 1&2 (IFN α, IFN β) and IL10R2 (IFNλ) receptors to induce antiviral response. The intracellular DNA is sensed via cGAS-STING pathway, producing 2′, 3′-cGAMP to activate STING stimulating the expression of IFNs through NFkB

Candidate Homo sapiens genes, from OCR of the figure and alias matching: ACE2, MAVS, TLR8, TLR7, MYD88, IRF9, STAT2
